Left side:
- (+)-ecgonone [(+)-ecgonone zwitterion]: CHEBI:234007; formula C9H13NO3, charge 0; SMILES C[NH+]1[C@H]2CC[C@@H]1[C@@H](C(=O)[O-])C(=O)C2
- H(+) [hydron]: CHEBI:15378; formula H, charge 1; SMILES [H+]
Right side:
- tropinone [tropiniumone]: CHEBI:57851; formula C8H14NO, charge 1; SMILES C[NH+]1[C@@H]2CC[C@H]1CC(=O)C2
- CO2 [carbon dioxide]: CHEBI:16526; formula CO2, charge 0; SMILES O=C=O
Reaction SMILES (left to right): [H][C@]12CC[C@]([H])([C@@H](C(=O)[O-])C(=O)C1)[NH+]2C.[H+]>>C[NH+]1[C@@H]2CC[C@H]1CC(=O)C2.O=C=O
Status: approved, chemically balanced.

Literature: PMID:37068250, PMID:36376019

These participants make up RHEA:85363: (+)-ecgonone + H(+) = tropinone + CO2
Cross-references: MetaCyc RXN-25190
Comment: This reaction can occur spontaneously
